S-palmitoylation is involved in immune response types
Advances in targeting protein S-palmitoylation in tumor immunity and therapy. Miaomiao Han, et al. Front Oncol. 2025;15(NA). PMC11891048, F2

S-palmitoylation is involved in immune response types. (A) S-palmitoylation plays a key role in the modification of TCR signaling pathway-associated proteins (e.g. CD4, CD8, Lck, Zap-70, LAT, and PLCγ1), affecting their membrane localization, stability, and signaling, and thus regulating T cell activation and function. (B) ZDHHC19/APT1 promotes the localization of SQSTM1/P62 on phagocyte membranes by regulating its S-palmitoylation and synergizes with LC3 for autophagosome formation and pathogen isolation. (C) Enzymes such as ZDHHC5/8/7/3 are involved in the regulation of Gp130 and STAT3 in the IL-6 signaling pathway through S-palmitoylation modification, which affects their plasma membrane localization and phosphorylation status, and thus promotes STAT3 activation and nuclear translocation, and ultimately regulates the differentiation of Th17 cells. (D) Enzymes such as ZDHHC3/7/11/12/21 play important roles in apoptosis of immune and tumor cells by regulating the Fas/FasL signaling pathway, cysteine asparaginase activity, and the function of Bcl-2 family proteins. (E) Enzymes such as ZDHHC5 and APT1 regulate the dynamic palmitoylation process of CD36, which affects lipid recognition and phagocytosis and is critical for fatty acid uptake and immune cell function. APC, Antigen Presenting Cell; MHC, Major Histocompatibility Complex; TCR, T Cell Receptor; Lck, Lymphocyte-specific protein tyrosine kinase; LAT, Linker for Activation of T cells; Zap-70, Zeta-chain-associated protein kinase 70; PLCg1, Phospholipase C gamma 1; PIP2, Phosphatidylinositol (4,5) bisphosphate; IP3, Inositol triphosphate; IP3R, Inositol 1,4,5-trisphosphate (IP3) receptor; Ras, Rat sarcoma; Erk1/2, Extracellular regulated protein kinases; SQSTM1, Sequestosome 1; LC3, Microtubule-associated protein 1 light chain 3;Th17 cell, T helper cell 17; IL-6, Interleukin-6; IL-6R, Interleukin 6 Receptor; gp130, Glycoprotein 130; JAK-2, Janus kinase 2; STAT3, Signal Transducer and Activator of Transcription 3; FasL, Fas ligand; Fas/CD95, Factor-related Apoptosis; c-FLIP, cellular FLICE-inhibitory protein; FADD, Fas-associating protein with a novel death domain; APAF-1, Apoptotic protease-activating factor-1; FFAs, Free Fatty Acids; SYK, Spleen tyrosine kinase; LYN, Lck/Yesrelated novel protein tyrosine kinase; JNK, c-Jun N-terminal kinase; VAV, Vav guanine nucleotide exchange factor; ER, Estrogen Receptor

Automatic matches of the figure's words to Homo sapiens gene names (unchecked): APC, CD4, LCK, PALM, LAT, PLCG1, FOS, ZDHHC19, SQSTM1, CD36, ZDHHC5, ZDHHC8, STAT3, ZDHHC3, ZDHHC7, ZDHHC11, ZDHHC21, ZDHHC12, SYK, LYN, FADD, ZDHHC17, BAX, ZDHHC4, JAK2
